Pathway: biotin biosynthesis
Organism: Mycobacterium marinum (strain ATCC BAA-535 / M)

Class: Cofactor biosynthesis

Member: 8-amino-7-oxononanoate synthase, gene MMAR_2384, UniProt B2HQ90, EC 2.3.1.47
  6-carboxyhexanoyl-[ACP] + L-alanine + H(+) = (8S)-8-amino-7-oxononanoate + holo-[ACP] + CO2 [RHEA:42288]
  Cofactors: pyridoxal 5'-phosphate
  Function: Catalyzes the decarboxylative condensation of pimeloyl-[acyl-carrier protein] and L-alanine to produce 8-amino-7-oxononanoate (AON), [acyl-carrier protein], and carbon dioxide.

Sub-pathway: biotin from 7,8-diaminononanoate
Step 1 of 2: ATP-dependent dethiobiotin synthetase BioD, gene bioD (MMAR_2385), UniProt B2HQ91, EC 6.3.3.3
  (7R,8S)-7,8-diammoniononanoate + CO2 + ATP = (4R,5S)-dethiobiotin + ADP + phosphate + 3 H(+) [RHEA:15805]
  Cofactors: Mg(2+)
  Location: Cytoplasm
  Function: Catalyzes a mechanistically unusual reaction, the ATP-dependent insertion of CO2 between the N7 and N8 nitrogen atoms of 7,8-diaminopelargonic acid (DAPA, also called 7,8-diammoniononanoate) to form a ureido ring.
  Evidence for the pathway: by sequence model
Step 2 of 2: Biotin synthase, gene bioB (MMAR_2387), UniProt B2HQ93, EC 2.8.1.6
  (4R,5S)-dethiobiotin + (sulfur carrier)-SH + 2 reduced [2Fe-2S]-[ferredoxin] + 2 S-adenosyl-L-methionine = (sulfur carrier)-H + biotin + 2 5'-deoxyadenosine + 2 L-methionine + 2 oxidized [2Fe-2S]-[ferredoxin] [RHEA:22060]
  Cofactors: [4Fe-4S] cluster, [2Fe-2S] cluster
  Evidence for the pathway: by sequence model
